Organism: Corynebacterium urealyticum (strain ATCC 43042 / DSM 7109)

Member: Pup--protein ligase, gene pafA (cu1043), UniProt B1VDV5, EC 6.3.1.19
  ATP + [prokaryotic ubiquitin-like protein]-L-glutamate + [protein]-L-lysine = ADP + phosphate + N(6)-([prokaryotic ubiquitin-like protein]-gamma-L-glutamyl)-[protein]-L-lysine.
  Evidence for the pathway: by sequence model

Pathway: protein pupylation (protein modification) in Corynebacterium urealyticum (strain ATCC 43042 / DSM 7109).
